A compound

Properties:
Formula: C9H13NO3
Exact mass: 183.0895
Mol weight: 183.20

Name of this compound: Nordephrine
KEGG compound C17925
Also called: alpha-Methylnorepinephrine; alpha-Methylnoradrenaline

Cross-references:
CAS: 6539-57-7
PubChem: 96024146
ChEBI: 81386
J-GLOBAL: J8.423I
